Text mining of the figure suggests these Homo sapiens genes: HSD17B1, RARG, TLR4, TLR9, TLR7, CD4, SHBG, AR, TCF7

Caption: Sex hormone pathways and their impacts on immunityCanonical ER and AR signaling pathways that are more prevalent in females and males, respectively. Boxed list refers to changes in immune cell subsets by estrogen (magenta) or androgens (blue). Magenta and blue arrows denote positive and negative changes in response to estrogen or androgens, respectively. The lack of an arrow indicates there is either no change or it has not been evaluated. Right section includes compounds known to inhibit various nodes of the AR signaling pathway. LH, luteinizing hormone. FSH, follicle-stimulating hormone. LHRH, luteinizing hormone-releasing hormone. E, estrogen. GPER, G protein-coupled estrogen receptor. T, testosterone. DHT, dihydrotestosterone. HSP, heat shock protein. ERE, estrogen response element. ARE, androgen response element. DHEA, dehydroepiandrosterone. AD, androstenediol/androstenedione. SHBG, sex hormone binding globulin. Figure adapted from images created with BioRender.com.
Paper: Sex-biased adaptive immune regulation in cancer development and therapy. Johanna M. Schafer, et al. iScience. 2022 Aug 19;25(8):104717. PMC9307950, F4
Pathway figure: Sex-biased adaptive immune regulation in cancer development and therapy
